Organism: Homo sapiens
Modification: phosphorylation

Substrates and sites (the sources may list a subunit or partner of the modifying enzyme):
CDC25C: Ser214 [SIGNOR; PMID 20530684]
CDC7: Thr376 [SIGNOR; PMID 10846177]
COIL: Ser184 [SIGNOR; PMID 11102515]
E2F5: Thr261 [SIGNOR; PMID 10783242]
HIRA: Thr555 [SIGNOR; PMID 11238922]
MCM3: Thr722 [SIGNOR; PMID 21965652]
MYOD1: Ser200 [SIGNOR; PMID 21902831]
NPM1: Thr199 [HPRD, KEA, PhosphoSite, REACH, SIGNOR, Sparser, phosphoELM; PMID 11278991, 17287340, 17924679, 18212344, 19651622, 20068231, 15190079, 16083285, 17081983, 81161106, 19561638, 19933848, 21272329, 22285574, 23627734, 24282525, 24282781, 24290756, 25531824, 25590559, 25918010, 25922180, 26123729, 27553022, 27998958, 30478982, 34201061]; Thr234 [HPRD, KEA, PhosphoSite, SIGNOR, phosphoELM; PMID 12058066, 11278991, 14670079]
PARP10: Thr101 [PhosphoSite, SIGNOR; PMID 16455663]
POU5F1: Ser12 [SIGNOR; PMID 31306665]
PRC1: Thr470 [HPRD, KEA, PhosphoSite, SIGNOR; PMID 20068230, 9885575]; Thr481 [HPRD, KEA, PhosphoSite, SIGNOR, phosphoELM; PMID 18212344, 18691976, 9885575]
PRKAR1A: Ser83 [HPRD, KEA, PhosphoSite, SIGNOR, phosphoELM; PMID 16582606, 17287340, 18212344, 18452278, 18669648, 18691976, 18707149, 18767875, 19007248, 19413330, 19415658, 19562805, 19651622, 19664994, 20058876, 20068231, 20166139, 15572359, 17081983]
RB1: Ser608 [HPRD, KEA, PhosphoSite, SIGNOR; PMID 10207050, 20068231]
RRN3: Ser44 [SIGNOR; PMID 15004009]
SF3B1: Thr244 [SIGNOR; PMID 12105215]; Thr248 [SIGNOR; PMID 12105215]; Thr313 [SIGNOR; PMID 12105215]
SIRT2: Ser368 [SIGNOR; PMID 18332217]
SNAI2: Ser54 [PhosphoSite, SIGNOR; PMID 24662826]; Ser104 [PhosphoSite, SIGNOR; PMID 24662826]
TFCP2: Ser309 [SIGNOR; PMID 19237534]
TICRR: Ser1001 [PhosphoSite, REACH, SIGNOR; PMID 25087188, 21646402]
TP73: Thr86 [SIGNOR; PMID 12676926]
UBTF: Ser389 [SIGNOR; PMID 11698641]; Ser484 [HPRD, KEA, PhosphoSite, SIGNOR, phosphoELM; PMID 10202152, 17287340, 18452278, 18669648, 19007248, 19413330, 19651622, 19691289, 20068231]
UNG: Ser12 [HPRD, PhosphoSite, SIGNOR, phosphoELM; PMID 18079698]; Ser14 [SIGNOR; PMID 18079698]; Ser23 [PhosphoSite, SIGNOR; PMID 18079698]; Thr60 [KEA, PhosphoSite, SIGNOR; PMID 17570479, 18079698]
USP37: Ser628 [SIGNOR; PMID 21596315]

Enzyme: CCNE2
Protein name: G1/S-specific cyclin-E2